# kek6
Organism: Drosophila melanogaster

Ligands in cell-cell communication lists:
NT1 (Neurotrophin 1): listed by FlyPhoneDB, FlyPhoneDB2; other; high rank; annotation
spz5 (Protein spaetzle 5): listed by FlyPhoneDB, FlyPhoneDB2; other; high rank; annotation